# Ribokinase (rbsK, PA1950)

Organism: Pseudomonas aeruginosa PAO1
Location: Cytoplasm
General function: Involved in phosphotransferase activity, alcohol group as acceptor
Specific function: ATP + D-ribose = ADP + D-ribose 5-phosphate

## Metabolites
Adenosine triphosphate; ADP; D-Ribose-5-phosphate; Deoxyribose; Deoxyribose 5-phosphate; Hydrogen ion; Ribose

## Gene Ontology
Function: catalytic activity; phosphotransferase activity, alcohol group as acceptor; ribokinase activity; transferase activity; transferase activity, transferring phosphorus-containing groups
Process: alcohol metabolic process; D-ribose metabolic process; metabolic process; monosaccharide metabolic process; pentose metabolic process; small molecule metabolic process